MNXR168284: tRNA(adenine(34)) deaminase

Reaction: adenosine(34) in tRNA (MNXM1090077) + H2O (WATER) = inosine(34) in tRNA (MNXM1090078) + NH4(+) (MNXM729302)
Not balanced or not checked.
EC numbers: 3.5.4.33 (tRNA(adenine(34)) deaminase)

The same reaction in each source database:
- Rhea 43168: adenosine(34) in tRNA + H2O + H(+) = inosine(34) in tRNA + NH4(+)
